N-acetyltryptophan
Mus musculus, Comparative Toxicogenomics Database, MeSH C006392

Interactions in context:
- N-acetyltryptophan inhibits the reaction [Cobalt-60 results in increased activity of CASP2 protein] (PMID 37702290)
- N-acetyltryptophan inhibits the reaction [Cobalt-60 results in increased activity of CASP3 protein] (PMID 37702290)
- N-acetyltryptophan inhibits the reaction [Cobalt-60 results in increased activity of CASP9 protein] (PMID 37702290)
- N-acetyltryptophan inhibits the reaction [Cobalt-60 results in decreased activity of CAT protein] (PMID 37702290)
- N-acetyltryptophan inhibits the reaction [Cobalt-60 results in increased activity of XDH protein] (PMID 37702290)

Effects on cell and tissue processes:
- N-acetyltryptophan inhibits the reaction [Cobalt-60 results in increased apoptotic process], in Macrophages, Cell Line, Tumor (PMID 37702290)
- [N-acetyltryptophan results in decreased cellular response to gamma radiation] which results in decreased apoptotic process, in Macrophages, Cell Line, Tumor (PMID 37702290)
- N-acetyltryptophan inhibits the reaction [Cobalt-60 results in decreased ATP-dependent activity], in Macrophages, Cell Line, Tumor (PMID 37702290)
- [N-acetyltryptophan results in decreased cellular response to gamma radiation] which results in increased ATP-dependent activity, in Macrophages, Cell Line, Tumor (PMID 37702290)
- N-acetyltryptophan inhibits the reaction [Cobalt-60 results in decreased cell population proliferation], in Macrophages, Cell Line, Tumor (PMID 37702290)
- [N-acetyltryptophan results in decreased cellular response to gamma radiation] which results in increased cell population proliferation, in Macrophages, Cell Line, Tumor (PMID 37702290)
- N-acetyltryptophan inhibits the reaction [[Cobalt-60 affects cellular calcium ion homeostasis] which results in increased abundance of Calcium], in Macrophages, Cell Line, Tumor, Intracellular Space (PMID 37702290)
- N-acetyltryptophan inhibits the reaction [Cobalt-60 results in decreased cellular metabolic process], in Macrophages, Cell Line, Tumor (PMID 37702290)
- N-acetyltryptophan results in decreased cellular response to gamma radiation, in Macrophages, Cell Line, Tumor (PMID 37702290)
- [N-acetyltryptophan results in decreased cellular response to gamma radiation] which affects regulation of mitochondrial membrane potential, in Macrophages, Cell Line, Tumor, Mitochondria (PMID 37702290)
- [N-acetyltryptophan results in decreased cellular response to gamma radiation] which results in decreased abundance of Calcium, in Macrophages, Cell Line, Tumor, Intracellular Space (PMID 37702290)
- [N-acetyltryptophan results in decreased cellular response to gamma radiation] which results in decreased abundance of Reactive Oxygen Species, in Macrophages, Cell Line, Tumor, Intracellular Space (PMID 37702290)
- [N-acetyltryptophan results in decreased cellular response to gamma radiation] which results in decreased abundance of Superoxides, in Macrophages, Cell Line, Tumor, Mitochondria (PMID 37702290)
- [N-acetyltryptophan results in decreased cellular response to gamma radiation] which results in decreased activity of XDH protein, in Macrophages, Cell Line, Tumor (PMID 37702290)
- [N-acetyltryptophan results in decreased cellular response to gamma radiation] which results in increased abundance of Glutathione, in Macrophages, Cell Line, Tumor (PMID 37702290)
- [N-acetyltryptophan results in decreased cellular response to gamma radiation] which results in increased activity of CAT protein, in Macrophages, Cell Line, Tumor (PMID 37702290)
- [N-acetyltryptophan results in decreased cellular response to gamma radiation] which results in increased glutathione transferase activity, in Macrophages, Cell Line, Tumor (PMID 37702290)
- N-acetyltryptophan inhibits the reaction [[Cobalt-60 affects glutathione metabolic process] which results in decreased abundance of Glutathione], in Macrophages, Cell Line, Tumor (PMID 37702290)
- N-acetyltryptophan inhibits the reaction [Cobalt-60 results in decreased glutathione transferase activity], in Macrophages, Cell Line, Tumor (PMID 37702290)
- N-acetyltryptophan inhibits the reaction [[Cobalt-60 affects mitotic cell cycle process] which results in increased mitotic G2 phase], in Macrophages, Cell Line, Tumor (PMID 37702290)
- N-acetyltryptophan inhibits the reaction [[Cobalt-60 affects reactive oxygen species metabolic process] which results in increased abundance of Reactive Oxygen Species], in Macrophages, Cell Line, Tumor, Intracellular Space (PMID 37702290)
- N-acetyltryptophan inhibits the reaction [Cobalt-60 affects regulation of mitochondrial membrane potential], in Macrophages, Cell Line, Tumor, Mitochondria (PMID 37702290)
- N-acetyltryptophan inhibits the reaction [[Cobalt-60 affects superoxide anion generation] which results in increased abundance of Superoxides], in Macrophages, Cell Line, Tumor, Mitochondria (PMID 37702290)
